Organism: Saccharomyces cerevisiae S288C
Source: Gene Ontology annotations (SGD)

Targets (2):
- YKU70 (S000004897), ATP-dependent DNA helicase YKU70: target of SUMO transferase activity, direct assay, PMID 15738391
- SMC5 (S000005394), DNA repair ATPase SMC5: target of SUMO transferase activity, direct assay, PMID 15738391

Protein: NSE4
Regulator gene: S000002263, Smc5-Smc6 complex subunit NSE4
